Bile acid synthesis and enterohepatic circulation
Homo sapiens pathway, WikiPathways WP4389
Classified as: enterocyte; hepatocyte; bile acid biosynthetic pathway

Bile Acid Synthesis and Enterohepathic Circulation. 
In hepatocytes, cholesterol is acquired through de novo synthesis as well as receptor-mediated endocytosis of cholesterol-rich lipoproteins. Cholesterol is eliminated through bile acid synthesis and secretion. The first (and rate-limiting) step in cholesterol conversion  to bile acids is catalyzed by CYP7A1. Bile acids are then secreted into the bile via ABCB11 and released into the small intestine. The majority of bile acids are re-absorbed into the enterocytes via ASBT and transported back to the liver via portal circulation via NTCP.  In the hepatocyte, bile acids activate FXR, which inhibits CYP7A1. In the small intestine, bile acids also activate FXR to induce FGF15, which subsequently binds and activates FGFR4, leading to inhibition of CYP7A1, partially via ERK signaling.
Based on figure 1 in Wang et al.

How the pathway is wired (the order is not curated; it follows the arrows of the diagram):
1. [De novo synthesis] leads to Cholesterol (Acquiring cholesterol via de novo synthesis)
2. Cholesterol leads to LDL cholesterol (catalysed by (ABCG8, ABCG5); biliary secretion of cholesterol via ABCG5/ABCG8)
3. Cholesterol is converted to Bile Acid (catalysed by CYP7A1; dashed line; First and rate-limiting step in cholesterol conversion into bile acids.)
4. Bile Acid leads to FXR1 (Bile acids in the hepatocytes activate FXR to inhibit CYP7A1.)
5. Bile Acid leads to Bile acid (catalysed by ABCB11; Bile acids release into the small intestine)
6. FXR1 inhibits CYP7A1 (Bile acids in the hepatocytes activate FXR to inhibit CYP7A1.)
7. Bile acid binds ASBT (SLC10A2) (Ee-absorbtion of bile acids into the enterocytes via ASBT)
8. ASBT (SLC10A2) leads to Bile acid
9. Bile acid leads to Bile Acid (catalysed by NTCP (SLC10A1); Transport via portal circulation; Basolateral NTCP transports conjugated bile acids into the hepatocytes.)
10. Bile acid leads to FXR1 (Bile acids in the small intestine activate FXR to induce FGF15.)
11. FXR1 leads to FGF19 (Bile acids in the small intestine activate FXR to induce FGF15.)
12. FGF19 binds FGFR4 (FGF15 binds and activates FGFR4)
13. FGFR4 leads to (MAPK1, MAPK3)
14. (MAPK1, MAPK3) inhibits CYP7A1
15. LDL leads to Cholesterol (catalysed by LDLR)

Members (12): MAPK1, FXR1, SLC10A1, ABCG8, LDLR, FGFR4, CYP7A1, SLC10A2, ABCB11, ABCG5, MAPK3, FGF19

Compounds: Bile acid (CHEBI:3098), Bile Acid (CHEBI:3098), Cholesterol (CHEBI:16113), LDL cholesterol (CHEBI:47774)

Linked pathways: De novo synthesis
Diagram labels: Hepatocyte; Enterocyte
Notes on components:
- ASBT (SLC10A2): "The SLC10A2 (solute carrier family 10 member 2) gene in humans encodes the bile acid:sodium symporter known as the apical sodium–bile acid transporter (ASBT) or as the ileal bile acid transporter (IBAT)." [https://en.wikipedia.org/wiki/SLC10A2]
References:
- Wang Y et al. (2018) Cholesterol and bile acid-mediated regulation of autophagy in fatty liver diseases and atherosclerosis. Biochim Biophys Acta Mol Cell Biol Lipids. PMID 29653253